Regulated entity: HERC3
Type: protein
Organism: Homo sapiens
Identifier: Q15034
Protein name: Probable E3 ubiquitin-protein ligase HERC3

Curated causal relations that act on it:
1. Ub:E2 (complex: E2 conjugating enzyme, Ubiquitin) up-regulates the activity of HERC3 by ubiquitination.
  Evidence (PMID 34199813; Homo sapiens): The ubiquitination process is mediated sequentially by three classes of enzymes consisting of a Ub-activating enzyme E1, a Ub-conjugating enzyme E2, and a Ub ligase E3. Ub is first activated by E1 in an adenosine 5′-triphosphate (ATP)-dependent manner t